MNXR95209: Acetaldehyde:ferredoxin oxidoreductase

Reaction: Ferredoxin (oxidized form 4:2) + acetaldehyde + H2O = Ferredoxin (reduced form 4:2) + acetate
Not balanced or not checked.
Compounds:
- Ferredoxin (oxidized form 4:2) (MNXM145541; biggM:fdxo_42)
- acetaldehyde (MNXM75; chebi:15343), C2H4O, charge 0, SMILES CC=O
- H2O (WATER; mnx:WATER), H2O, charge 0, SMILES [H]O[H]
- Ferredoxin (reduced form 4:2) (MNXM145542; biggM:fdxr_42)
- acetate (MNXM26; chebi:30089), C2H3O2, charge -1, SMILES CC(=O)[O-]

The same reaction in each source database:
- BiGG ACAFDOR (Acetaldehyde:ferredoxin oxidoreductase): Acetate + 3 H+ + Ferredoxin (reduced form 4:2) = Acetaldehyde + H2O H2O + Ferredoxin (oxidized form 4:2)
